ATM signaling in development and disease
Organism: Homo sapiens. WikiPathways WP3878.
Classified as: G1 phase pathway; DNA repair pathway

This pathway is modeled after Figure 4 in the article "The ATM signaling network in development and disease" (See Bibliography).  When DNA is damaged, DDR begins to work on recuperating the damage through the appropriate cellular programs such as transcription, translation, etc etc. The ataxia-telangiectasia mutated (ATM) kinase acts as the main core of this pathway acting upon or receiving a lot of the reactions towards other gene products. ATM substrates use several different cell cycle checkpoints to determine the health of the DNA, and determine different types of disease/damage done to the DNA. The p38MAPK which is a reaction by ATM later leads to HSP27 which inhibits oxidative stress within the cell. DDR and ATM both work to help the cell recover from any damage it has received and understanding how ATM works will help increase doctors and scientists understanding of diseases, and their treatment. 

Proteins on this pathway have targeted assays available via the CPTAC Assay Portal.

How the pathway is wired:
- DNA damage leads to MRE11:ATF2:NBN:Rad50:HMGN1:KAT5 complex
- MRE11:ATF2:NBN:Rad50:HMGN1:KAT5 complex leads to ATM
- ATM leads to (MAPK11, MAPK12, MAPK14, MAPK13)
- ATM leads to STK11
- ATM leads to TRIM28:ATM complex
- ATM leads to CDK5
- ATM leads to HMGN1:MDC1:ATM:MRE11:RAD50:NBN complex
- (MAPK11, MAPK12, MAPK14, MAPK13) leads to HSP27 (HSPB1):G6PD complex
- HSP27 (HSPB1):G6PD complex inhibits [Oxidative stress]
- STK11 leads to AMPK (TSC2)
- AMPK (TSC2) leads to (MAPK11, MAPK12, MAPK14, MAPK13)
- AMPK (TSC2) inhibits MTOR
- MTOR inhibits [Autophagy]
- TRIM28:ATM complex leads to NF-KB (NFKB1):IKBKG complex
- TRIM28:ATM complex leads to uH2A (RNF20:RNF40 complex)
- CDK5 leads to ATM:PPP2CA:HDAC4 complex
- HMGN1:MDC1:ATM:MRE11:RAD50:NBN complex leads to Checkpoint activation; G1/S; Intra-S; G2/M; SAC (CDC25A, CHEK1, ATR, CDK2, CEP63, MRE11, CHEK2, RBBP8, SMC1A, TP53, BUB1, [Cell cycle], AURKB, ATM, NBN, RAD50)
- HMGN1:MDC1:ATM:MRE11:RAD50:NBN complex leads to uH2B (RNF168:RNF8 complex)
- Reactive oxygen species leads to [Oxidative stress]
- Reactive oxygen species leads to (MAPK11, MAPK12, MAPK14, MAPK13) (stimulated by LMNB2)
- Reactive oxygen species leads to ATM
- Hypotonic stress leads to ATMIN
- ATMIN leads to ATM
- PMID1 (PPM1D) inhibits ATM
- CHEK1 inhibits CDK2
- PP5C (PPP5C):PPP2CA complex leads to ATM
- AURKB leads to ATM
- DCLRE1C leads to V(D)J
- V(D)J leads to NF-KB (NFKB1):IKBKG complex
- V(D)J leads to uH2A (RNF20:RNF40 complex) (with CSR)
- TP53BP1 leads to CSR

Members (48): CDC25A, HSPB1, HMGN1, RNF20, RNF168, CHEK1, ATR, STK11, ATM, CDK2, MRE11, CEP63, TRIM28, G6PD, PPP5C, PPP2CA, PPM1D, ATF2, H2AX, MTOR, ATMIN, RNF8, CHEK2, NFKB1, DCLRE1C, IKBKG, MAPK11, RIF1, HDAC4, MDC1, NBN, CDK5, TP53BP1, NHEJ1, RAD50, LMNB2, RBBP8, SMC1A, PRKDC, TP53, KAT5, BUB1, RNF40, AURKB, TSC2, MAPK12, MAPK14, MAPK13

Compounds: Reactive oxygen species (HMDB0003125)

Linked pathways: PPP activation; Autophagy; Oxidative stress; Cell cycle; DNA repair
Diagram labels: Chromatin relaxation; Chromatin retention; Neuronal survival; Legend; ATM substrate; Cellular process or ATM function; Transcriptional silencing; Immunity
References:
- Stracker TH et al. (2013) The ATM signaling network in development and disease. Front Genet. PMID 23532176